Pathway figure: Human Papillomavirus Type 16 Early Protein E7 Activates Autophagy through Inhibition of Dual-Specificity Phosphatase 5
Paper: Human Papillomavirus Type 16 Early Protein E7 Activates Autophagy through Inhibition of Dual-Specificity Phosphatase 5. Chunting Hua, et al. Oxid Med Cell Longev. 2022;2022:1863098. PMC8966754, F6
Text mining of the figure suggests these Homo sapiens genes: DUSP5, MAPK1, MAPK3, MAPK11, MAPK12, MAPK13, MAPK14, MAPK8, MAPK9, MAPK10, EPHB2, PRKAA1, PRKAA2, PRKAB1, PRKAB2, PRKAG1, PRKAG2, PRKAG3, MAP1LC3A

Caption: Schematic diagram showing that HPV16 E7 induces autophagy by inhibiting DUSP5 through the MAPK/ERK pathway and mTOR signaling.
